Key signaling cascades in HCC
Efficacy of combination treatment modalities for intermediate and advanced hepatocellular carcinoma: intra-arterial therapies, sorafenib and novel small molecules. Julio A. Gutierrez, et al. Transl Cancer Res. 2013 Dec;2(6):460-471. PMC4618672, F1

Key signaling cascades in HCC. The MAPK pathway is stimulated by growth factors (GFs), such as VEGF, that activate receptor tyrosine kinase (RTK), followed by Ras-Raf-MEK-ERK activation. The genes linked to this pathway lead to further expression of GF production. GFs in setting have both autocrine and paracrine functions. Stimulation of RTK also activates the PI3K-Akt-mTOR cascade which eventually leads to hypoxia inducible factors (HIF-α). Wnt activates the frizzle trans-membrane receptor leading to dishevelled (Dsh) to the membrane allowing β-catenin to accumulate in the cytosol and eventually the nucleus. Once in the nucleus β-catenin interacts with transcription factors and facilitates tumorigenesis.

Candidate Mus musculus genes, from OCR of the figure and alias matching: ras, Mtor, Ctnnb1
